butanoyl-CoA + 2-oxoglutarate + O2 = 2-hydroxybutanoyl-CoA + succinate + CO2
Rhea reaction RHEA:55176

Participants:
- butanoyl-CoA [butyryl-CoA(4−)]: CHEBI:57371; formula C25H38N7O17P3S, charge -4; SMILES CCCC(=O)SCCNC(=O)CCNC(=O)[C@H](O)C(C)(C)COP(=O)([O-])OP(=O)([O-])OC[C@H]1O[C@@H](n2cnc3c(N)ncnc32)[C@H](O)[C@@H]1OP(=O)([O-])[O-]
- 2-oxoglutarate [2-oxoglutarate(2−)]: CHEBI:16810; formula C5H4O5, charge -2; SMILES O=C([O-])CCC(=O)C(=O)[O-]
- O2 [dioxygen]: CHEBI:15379; formula O2, charge 0; SMILES O=O
- 2-hydroxybutanoyl-CoA [2-hydroxybutanoyl-CoA(4−)]: CHEBI:138628; formula C25H38N7O18P3S, charge -4; SMILES CCC(O)C(=O)SCCNC(=O)CCNC(=O)[C@H](O)C(C)(C)COP(=O)([O-])OP(=O)([O-])OC[C@H]1O[C@@H](n2cnc3c(N)ncnc32)[C@H](O)[C@@H]1OP(=O)([O-])[O-]
- succinate [succinate(2−)]: CHEBI:30031; formula C4H4O4, charge -2; SMILES O=C([O-])CCC(=O)[O-]
- CO2 [carbon dioxide]: CHEBI:16526; formula CO2, charge 0; SMILES O=C=O
Reaction SMILES (left to right): CCCC(=O)SCCNC(=O)CCNC(=O)[C@H](O)C(C)(C)COP(=O)([O-])OP(=O)([O-])OC[C@H]1O[C@@H](N2C=NC3=C2N=CN=C3N)[C@H](O)[C@@H]1OP(=O)([O-])[O-].O=C([O-])CCC(=O)C(=O)[O-].O=O>>CCC(O)C(=O)SCCNC(=O)CCNC(=O)[C@H](O)C(C)(C)COP(=O)([O-])OP(=O)([O-])OC[C@H]1O[C@@H](N2C=NC3=C2N=CN=C3N)[C@H](O)[C@@H]1OP(=O)([O-])[O-].O=C([O-])CCC(=O)[O-].O=C=O
Status: approved, chemically balanced.

Enzymes curated in Swiss-Prot (4 proteins, 4 organisms):
- Homo sapiens (Human): PHYH, Phytanoyl-CoA dioxygenase, peroxisomal (O14832; physiological direction left-to-right; experimental; PMID:12031666)
- Bos taurus (Bovine): PHYH, Phytanoyl-CoA dioxygenase, peroxisomal (O18778; physiological direction left-to-right; by similarity)
- Mus musculus (Mouse): Phyh, Phytanoyl-CoA dioxygenase, peroxisomal (O35386; physiological direction left-to-right; by similarity)
- Rattus norvegicus (Rat): Phyh, Phytanoyl-CoA dioxygenase, peroxisomal (P57093; physiological direction left-to-right; by similarity)

Literature: PMID:12031666
